MIR6765 (Homo sapiens): relations recorded in Comparative Toxicogenomics Database

MIR6765 is affected by 17beta-estradiol [PMID 36828454].